Organism: Homo sapiens

Regulation collected from pathway and interaction resources:
- Signalling regulators without a cited paper, each activates [this gene product]: ADAMTS4 [Wang]

Intercellular roles and location: ecm, extracellular, intracellular, secreted

Target: MATN3
Identifier: O15232
Protein name: Matrilin-3